A lipid-related gene of Rattus norvegicus (LIPID MAPS Proteome Database).

Similarity: Contains START domain
GO function: lipid binding (IEA)
Domains: START-like domain; START_lipid-bd_dom

The entry described above is Stard7, StAR-related lipid transfer (START) domain containing 7 (Rattus norvegicus).